ZNF714 (Homo sapiens): relations recorded in Comparative Toxicogenomics Database

ZNF714 is affected by 2,3,7,8-tetrachlorodibenzodioxine [PMID 22574217]; Arsenic Trioxide [PMID 20458559]; CH-223191 [PMID 28655636]; acrolein [PMID 32699268]; alpha-pinene [PMID 32699268]; benzo[a]pyrene [PMID 27901495, 32234424]; benzo[e]pyrene [PMID 30157460]; bisphenol A [PMID 36232920]; copper(II) sulfate [PMID 19549813]; gallic acid [PMID 34408198]; methapyrilene [PMID 30157460]; ozone [PMID 32699268]; paracetamol [PMID 26690555]; sunitinib [PMID 31533062]; volatile organic compound [PMID 32699268].